DUMP biosynthesis in Xylella fastidiosa (strain Temecula1 / ATCC 700964)

Class: Pyrimidine metabolism

Sub-pathway: dUMP from dCTP (dUTP route)
Step 1 of 2: dCTP deaminase, gene dcd (PD_1895), UniProt Q87AD1, EC 3.5.4.13
  dCTP + H2O + H(+) = dUTP + NH4(+) [RHEA:22680]
  Evidence for the pathway: by sequence model
Step 2 of 2: Deoxyuridine 5'-triphosphate nucleotidohydrolase, gene dut (PD_0119), UniProt Q87F19, EC 3.6.1.23
  dUTP + H2O = dUMP + diphosphate + H(+) [RHEA:10248]
  Cofactors: Mg(2+)
  Function: This enzyme is involved in nucleotide metabolism: it produces dUMP, the immediate precursor of thymidine nucleotides and it decreases the intracellular concentration of dUTP so that uracil cannot be incorporated into DNA.
  Evidence for the pathway: by sequence model
